autoinducer synthesis protein RhlI (rhlI, PA3476)

Organism: Pseudomonas aeruginosa PAO1
Location: Unknown
General function: response to stimulus, signal transduction

Gene Ontology
Process: response to stimulus; signal transduction